L21_leader regulon
Streptococcus pneumoniae TIGR4, RegPrecise 3

Biological process: Ribosome biogenesis
Regulator family: RF00559
Regulog: L21_leader - Streptococcaceae
Regulator type: RNA regulatory element
Size: 3 genes in 1 operons
Method: comparative genomics reconstruction; positions are relative to the first gene's start codon

Regulated operons:
- rplU-ysxB-rpmA. Element: ATCCTGTGCAACCGC... at -122 (score 43.3). Genes: rplU (SP_1105): LSU ribosomal protein L21p; ysxB (SP_1106): FIG139598: Potential ribosomal protein; rpmA (SP_1107): LSU ribosomal protein L27p.
